Negr1 (MGI:MGI:2444846)
Organism: Mus musculus
Type: Gene Ontology causal activity model

Annotated activities:
- Negr1 acts causally upstream of or within feeding behavior [PMID 22844493]
- Negr1 acts causally upstream of or within positive regulation of saliva secretion [PMID 37216094]
- Negr1 acts causally upstream of or within positive regulation of calcium-mediated signaling [PMID 37216094]
- Negr1 acts causally upstream of or within brain development [PMID 30932003]
- Negr1 acts causally upstream of or within social behavior [PMID 30932003]
- Negr1 acts causally upstream of or within neuron projection morphogenesis (occurs in hippocampus) [PMID 30932003]
- Negr1 acts causally upstream of or within fat cell differentiation [PMID 31086253]
- Negr1 acts causally upstream of or within lipid droplet formation [PMID 31086253]
- Negr1 acts causally upstream of or within skeletal muscle organ development [PMID 31086253]
- Negr1 acts causally upstream of or within cholesterol homeostasis [PMID 27940359]
- Negr1 acts causally upstream of or within protein secretion (primary input Npc2) [PMID 27940359]
- Negr1 acts causally upstream of or within protein localization to plasma membrane raft (primary input Npc2) [PMID 27940359]
- Negr1 acts causally upstream of or within regulation of protein stability (primary input Npc2) [PMID 27940359]
- Negr1 acts causally upstream of or within locomotory behavior [PMID 22844493]
- Negr1 acts causally upstream of or within cell-cell adhesion [PMID 22844493]
- Negr1 has no recorded molecular function [GO_REF:0000015]
- Negr1 acts causally upstream of or within positive regulation of neuron projection development [PMID 22844493]
- Negr1 has transmembrane transporter binding [PMID 27940359]
Other statements:
- Negr1 (located in late endosome) [PMID 27940359]
- Negr1 (located in plasma membrane) [PMID 22844493]
- Negr1 (located in plasma membrane) [PMID 27940359]